2-hydroxybiphenyl degradation

Source: MetaCyc pathway diagram

Identifier: PWY-7008

Processes:
1. O2 + NADH + H+ + 2-hydroxybiphenyl => H2O + biphenyl-2,3-diol + NAD+
   catalysed by: HbpA (needs or is activated by FAD) (inhibited by Ag+, biphenyl-2,3-diol, Hg2+, p-hydroxymercuribenzoate, Cu2+, chloride)
2. O2 + biphenyl-2,3-diol => H+ + 2-hydroxy-6-oxo-6-phenylhexa-2,4-dienoate
   catalysed by: BphC; ABG99102; HbpC
3. 2-hydroxy-6-oxo-6-phenylhexa-2,4-dienoate => 2,6-dioxo-6-phenylhexa-3-enoate
4. H2O + 2,6-dioxo-6-phenylhexa-3-enoate => benzoate + (2Z)-2-hydroxypenta-2,4-dienoate + H+
   catalysed by: HbpD; BphD
